Pathway figure: STAT1 and STAT3 signaling pathway
Paper: Redox Regulation of STAT1 and STAT3 Signaling. Elena Butturini, et al. Int J Mol Sci. 2020 Oct;21(19):7034. PMC7582491, F3
Candidate Homo sapiens genes, from OCR of the figure and alias matching: JAK1, JAK2, JAK3, TYK2, STAT1, STAT3

Caption: STAT1 and STAT3 signaling pathway. Key steps of STAT1 and STAT3 signaling in response to cytokines. Binding of the ligands to the receptors induces receptor dimerization and activation of receptor associated JAK kinase, which in turn phosphorylates STAT1 and STAT3 proteins. Active STAT1/3 form dimer and translocate to the nucleus to control gene expression. The scheme focuses on the opposing roles of STAT1 and STAT3 transduction cascade.
